Caption: Simplified Biosynthetic Pathways for Three Types of Natural ProductDifferent colors represent different types of natural products. The colored circles mean key precursors, and the colored rectangles mean intermediates. TCA, tricarboxylic acid cycle; PPP, pentose phosphate pathway; PPA, prephenate; Ac-CoA, acetyl coenzyme A; malonyl-CoA, malonyl coenzyme A; Phe, phenylalanine; Tyr, tyrosine; p-CA, p-coumaric acid; FPP, farnesyl diphosphate; GPP, geranyl diphosphate; GGPP, geranylgeranyl pyrophosphate; BIAs, benzylisoquinoline alkaloids; MIAs, monoterpene indole alkaloids; TAs, tropane alkaloids.
Paper: Advanced Strategies for Production of Natural Products in Yeast. Ruibing Chen, et al. iScience. 2020 Mar 27;23(3):100879. PMC7033514, F2
Pathway figure: Simplified Biosynthetic Pathways for Three Types of Natural ProductDifferent colors represent different types of natural products
